MNXR111823: R08268

Reaction: tamoxifen (MNXM2035) = N-Desmethyltamoxifen (MNXM4727)
Not balanced or not checked.
Compounds:
- tamoxifen (MNXM2035; chebi:41774), C26H29NO, charge 0, SMILES CC/C(C1=CC=CC=C1)=C(\C1=CC=CC=C1)C1=CC=C(OCCN(C)C)C=C1
- N-Desmethyltamoxifen (MNXM4727; chebi:80554), C25H27NO, charge 0, SMILES CC/C(C1=CC=CC=C1)=C(\C1=CC=CC=C1)C1=CC=C(OCCNC)C=C1
EC numbers: 1.14.14.-; 1.14.14.1 (unspecific monooxygenase)

The same reaction in each source database:
- KEGG R08268: Tamoxifen <=> N-Desmethyltamoxifen
- ModelSEED rxn11796 (R08268): Tamoxifen = N-Desmethyltamoxifen
